# Alcohol dehydrogenase class 4 mu/sigma chain (ADH7, UniProt P40394)

Organism: Homo sapiens
Cofactors: 4 Zinc
EC: 1.1.1.1
Copies in the complex: 2

## Reactions catalysed
Aldophosphamide => Alcophosphamide

## Function
Could function in retinol oxidation for the synthesis of retinoic acid, a hormone important for cellular differentiation. Medium-chain (octanol) and aromatic (m-nitrobenzaldehyde) compounds are the best substrates. Ethanol is not a good substrate but at the high ethanol concentrations reached in the digestive tract, it plays a role in the ethanol oxidation and contributes to the first pass ethanol metabolism.